Urea cycle: reactions of human microbiome metabolites

Source: MiMeDB, the Microbial Metabolites Database

Reactions (main precursor => main product):
Acetyl-CoA => N-Acetylglutamic acid; enzyme: N-acetylglutamate synthase; type: n-acteylglutamate synthase, mitochondrial; source KEGG; VMH
N2-Acetylornithine => Acetic acid; enzyme: aminoacylase 1; type: acetylornithine deacetylase; source KEGG; VMH
N-Acetyl-L-glutamyl 5-phosphate => N-Acetyl-L-glutamate 5-semialdehyde; enzyme: aldehyde dehydrogenase 18 family, member A1; type: n-acetyl-g-glutamyl-phosphate reductase, irreversible, mitochondrial; source VMH
L-Arginine => Ornithine; enzyme: arginase 2; type: arginase, mitochondrial; source KEGG; VMH